A KEGG ortholog group

[Reactions catalysed]
  ATP + 3-Methylcrotonyl-CoA + HCO3- <=> ADP + Orthophosphate + 3-Methylglutaconyl-CoA (R04138)

[Pathways]
  Valine, leucine and isoleucine degradation (map00280)
  Metabolic pathways (map01100)

[Modules]
  Leucine degradation, leucine => acetoacetate + acetyl-CoA (M00036)

[Diseases]
  3-Methylcrotonylglycinuria (H00181)

[Functional classification]
  Enzymes > 6. Ligases > 6.4  Forming carbon-carbon bonds > 6.4.1  Ligases that form carbon-carbon bonds (only sub-subclass identified to date) > 6.4.1.4  methylcrotonoyl-CoA carboxylase

This ortholog is 3-methylcrotonyl-CoA carboxylase alpha subunit.
KEGG ortholog K01968
Symbol: MCCC1, accA1
EC: 6.4.1.4

[Genes in model organisms]
  Homo sapiens (human): MCCC1
  Mus musculus (house mouse): Mccc1
  Drosophila melanogaster (fruit fly): Mccc1
  Caenorhabditis elegans (nematode): mccc-1
  Arabidopsis thaliana (thale cress): MCCA
  Rattus norvegicus (rat): Mccc1
  Danio rerio (zebrafish): mccc1
  Oryza sativa japonica (Japanese rice): MCCA
  Mycobacterium tuberculosis H37Rv: accA1
  Pseudomonas aeruginosa PAO1: liuD

[Cross-references]
  COG: COG4770
  GO: 0004485

[References]
  Chu CH and Cheng D. Expression, purification, characterization of human 3-methylcrotonyl-CoA carboxylase (MCCC). Protein Expr Purif 53:421-7 (2007) doi:10.1016/j.pep.2007.01.012
  Ehebauer MT et al. Characterization of the mycobacterial acyl-CoA carboxylase holo complexes reveals their functional expansion into amino acid catabolism. PLoS Pathog 11:e1004623 (2015) doi:10.1371/journal.ppat.1004623
